D-mannose degradation

Organism: Mus musculus
Source: MouseCyc (gene list; steps from MetaCyc)

Reaction steps:
1. an [HPr protein]-Nπ-phospho-L-histidine [in] + D-mannopyranose [out] => D-mannopyranose 6-phosphate [in] + an [HPr]-L-histidine [in] (EC 2.7.1.191; TRANS-RXN-165; location: inner membrane (sensu Gram-negative Bacteria))
2. D-mannopyranose 6-phosphate <=> β-D-fructofuranose 6-phosphate (EC 5.3.1.8; MANNPISOM-RXN)

Genes (1): Mpi

Identifier: MANNCAT-PWY
Pathway class: D-Mannose-Degradation
Linked pathways: β-D-fructofuranose 6-phosphate -> glycolysis II (from fructose 6-phosphate)
Expected taxonomic range: Bacteria; Archaea
Key reactions: D-mannose PTS permease
